Reaction: L-Threonine_biomass + a tRNAThr = L-Threonyl-tRNA(Thr)
Not balanced or not checked.

The same reaction in each source database:
- ModelSEED: L-Threonyl-tRNA(Thr) = tRNA(Thr) + L-Threonine_biomass

Names: R_Bc11

Source identifiers: ModelSEED rxn31118
MetaNetX MNXR179658
